Protoheme biosynthesis in Burkholderia mallei (strain NCTC 10247)

Class: Porphyrin-containing compound metabolism

Sub-pathway: protoheme from protoporphyrin-IX
Step 1 of 1: Ferrochelatase, gene hemH (BMA10247_2211), UniProt A3MNA4, EC 4.98.1.1
  heme b + 2 H(+) = protoporphyrin IX + Fe(2+) [RHEA:22584]
  Location: Cytoplasm
  Function: Catalyzes the ferrous insertion into protoporphyrin IX.
  Evidence for the pathway: by sequence model
